RHEA:68920: pentanoate + NADPH + ATP + H(+) = pentanal + AMP + diphosphate + NADP(+)

Left side:
- pentanoate [valerate]: CHEBI:31011; formula C5H9O2, charge -1; SMILES CCCCC(=O)[O-]
- NADPH [NADPH(4−)]: CHEBI:57783; formula C21H26N7O17P3, charge -4; SMILES NC(=O)C1=CN([C@@H]2O[C@H](COP(=O)([O-])OP(=O)([O-])OC[C@H]3O[C@@H](n4cnc5c(N)ncnc54)[C@H](OP(=O)([O-])[O-])[C@@H]3O)[C@@H](O)[C@H]2O)C=CC1
- ATP [ATP(4−)]: CHEBI:30616; formula C10H12N5O13P3, charge -4; SMILES Nc1ncnc2c1ncn2[C@@H]1O[C@H](COP(=O)([O-])OP(=O)([O-])OP(=O)([O-])[O-])[C@@H](O)[C@H]1O
- H(+) [hydron]: CHEBI:15378; formula H, charge 1; SMILES [H+]
Right side:
- pentanal: CHEBI:84069; formula C5H10O, charge 0; SMILES CCCCC=O
- AMP [adenosine 5'-monophosphate(2−)]: CHEBI:456215; formula C10H12N5O7P, charge -2; SMILES Nc1ncnc2c1ncn2[C@@H]1O[C@H](COP(=O)([O-])[O-])[C@@H](O)[C@H]1O
- diphosphate [diphosphate(3−)]: CHEBI:33019; formula HO7P2, charge -3; SMILES O=P([O-])([O-])OP(=O)([O-])O
- NADP(+) [NADP(3−)]: CHEBI:58349; formula C21H25N7O17P3, charge -3; SMILES NC(=O)c1ccc[n+]([C@@H]2O[C@H](COP(=O)([O-])OP(=O)([O-])OC[C@H]3O[C@@H](n4cnc5c(N)ncnc54)[C@H](OP(=O)([O-])[O-])[C@@H]3O)[C@@H](O)[C@H]2O)c1
Reaction SMILES (left to right): CCCCC(=O)[O-].NC1=NC=NC2=C1N=CN2[C@@H]1O[C@H](COP(=O)([O-])OP(=O)([O-])OP(=O)([O-])[O-])[C@@H](O)[C@H]1O.NC(=O)C1=CN([C@@H]2O[C@H](COP(=O)([O-])OP(=O)([O-])OC[C@H]3O[C@@H](N4C=NC5=C4N=CN=C5N)[C@H](OP(=O)([O-])[O-])[C@@H]3O)[C@@H](O)[C@H]2O)C=CC1.[H+]>>[H]C(=O)CCCC.NC1=NC=NC2=C1N=CN2[C@@H]1O[C@H](COP(=O)([O-])[O-])[C@@H](O)[C@H]1O.O=P([O-])([O-])OP(=O)([O-])O.NC(=O)C1=CC=C[N+]([C@@H]2O[C@H](COP(=O)([O-])OP(=O)([O-])OC[C@H]3O[C@@H](N4C=NC5=C4N=CN=C5N)[C@H](OP(=O)([O-])[O-])[C@@H]3O)[C@@H](O)[C@H]2O)=C1
Status: approved, chemically balanced.
Specific form of: a carboxylate + NADPH + ATP + H(+) = an aldehyde + AMP + diphosphate + NADP(+) (RHEA:50916)

Enzymes curated in Swiss-Prot (1 proteins, 1 organisms):
- Neurospora crassa (strain ATCC 24698 / 74-OR23-1A / CBS 708.71 / DSM 1257 / FGSC 987): NCU05000, Carboxylic acid reductase (Q7RW48; physiological direction left-to-right; experimental; PMID:29515539)

Literature: PMID:29515539
